SERINE THREONINE KINASE
Organism: Homo sapiens
Source: DGIdb, category

Members (461):
- AAK1, AATK, ACVR1, ACVR1B, ACVR1C, ACVR2A, ACVR2B, ACVRL1, ADCK1, ADCK2, ADCK5, AKT1, AKT1S1, AKT2, AKT3, ALPK1, ALPK2, ALPK3, AMHR2, ANKK1, ARAF, ATG13, ATM, ATR, AURKA, AURKB, AURKC, BCKDK, BCR, BMP2K, BMPR1A, BMPR1B, BMPR2, BRAF, BRD2, BRD3, BRD4, BRDT, BRSK1, BRSK2, BUB1, BUB1B, CAMK1, CAMK1D, CAMK1G, CAMK2A, CAMK2B, CAMK2D, CAMK2G, CAMK4
- CAMKK1, CAMKK2, CAMKV, CASK, CDC42BPA, CDC42BPB, CDC42BPG, CDC7, CDK1, CDK10, CDK11A, CDK11B, CDK12, CDK13, CDK14, CDK15, CDK16, CDK17, CDK18, CDK19, CDK2, CDK20, CDK3, CDK4, CDK5, CDK6, CDK7, CDK8, CDK9, CDKL1, CDKL2, CDKL3, CDKL4, CDKL5, CEP63, CHEK1, CHEK2, CHUK, CIITA, CILK1, CIT, CLK1, CLK2, CLK3, CLK4, COQ8A, COQ8B, CPNE3, CSNK1A1, CSNK1A1L
- CSNK1D, CSNK1E, CSNK1G1, CSNK1G2, CSNK1G3, CSNK2A1, CSNK2A2, CSNK2A3, CSNK2B, CUL3, DAPK1, DAPK2, DAPK3, DCLK1, DCLK2, DCLK3, DDX3X, DEPTOR, DMPK, DSTYK, DTX4, DYRK1A, DYRK1B, DYRK2, DYRK3, DYRK4, ECSIT, EEF2K, EIF2AK1, EIF2AK2, EIF2AK3, EIF2AK4, ERN1, ERN2, FAM20A, FAM20C, FASTK, GAK, GRK1, GRK2, GRK3, GRK4, GRK5, GRK6, GRK7, GSK3A, GSK3B, HASPIN, HIPK1, HIPK2
- HIPK3, HIPK4, HSPB8, HTATIP2, HUNK, IKBKB, IKBKE, ILK, IRAK1, IRAK2, IRAK3, IRAK4, IRGM, KALRN, KSR1, KSR2, LATS1, LATS2, LIMK1, LIMK2, LMTK2, LMTK3, LRRK1, LRRK2, MAK, MAP2K1, MAP2K2, MAP2K3, MAP2K4, MAP2K5, MAP2K6, MAP2K7, MAP3K1, MAP3K10, MAP3K11, MAP3K12, MAP3K13, MAP3K14, MAP3K15, MAP3K19, MAP3K2, MAP3K20, MAP3K21, MAP3K3, MAP3K4, MAP3K5, MAP3K6, MAP3K7, MAP3K8, MAP3K9
- MAP4K1, MAP4K2, MAP4K3, MAP4K4, MAP4K5, MAPK1, MAPK10, MAPK11, MAPK12, MAPK13, MAPK14, MAPK15, MAPK3, MAPK4, MAPK6, MAPK7, MAPK8, MAPK9, MAPKAPK2, MAPKAPK3, MAPKAPK5, MARK1, MARK2, MARK3, MARK4, MAST1, MAST2, MAST3, MAST4, MASTL, MELK, MINK1, MKNK1, MKNK2, MLKL, MOK, MOS, MTOR, MYD88, MYLK, MYLK2, MYLK3, MYLK4, MYO3A, MYO3B, NEK1, NEK10, NEK11, NEK2, NEK3
- NEK4, NEK5, NEK6, NEK7, NEK8, NEK9, NIM1K, NLK, NRBP1, NRBP2, NRK, NUAK1, NUAK2, OBSCN, OSR1, OXSR1, PAK1, PAK2, PAK3, PAK4, PAK5, PAK6, PASK, PBK, PDIK1L, PDK1, PDK2, PDK3, PDK4, PDPK1, PDPK2P, PEAK1, PHKG1, PHKG2, PHLPP1, PIK3CA, PIK3CG, PIK3R4, PIKFYVE, PIM1, PIM2, PIM3, PINK1, PKDCC, PKMYT1, PKN1, PKN2, PKN3, PLK1, PLK2
- PLK3, PLK4, PNCK, POMK, PPM1D, PRAG1, PRKAA1, PRKAA2, PRKACA, PRKACB, PRKACG, PRKCA, PRKCB, PRKCD, PRKCE, PRKCG, PRKCH, PRKCI, PRKCQ, PRKCZ, PRKD1, PRKD2, PRKD3, PRKDC, PRKG1, PRKG2, PRKX, PRKY, PSKH1, PSKH2, PTPN11, PXK, RAF1, RBX1, RHEB, RICTOR, RIOK1, RIOK2, RIOK3, RIPK1, RIPK2, RIPK3, RIPK4, RNASEL, ROCK1, ROCK2, RPS6KA1, RPS6KA2, RPS6KA3, RPS6KA4
- RPS6KA5, RPS6KA6, RPS6KB1, RPS6KB2, RPS6KC1, RPS6KL1, RPTOR, RRAGC, RSKR, SBK1, SBK2, SBK3, SCYL1, SCYL2, SCYL3, SGK1, SGK2, SGK3, SIK1, SIK2, SIK3, SLK, SMG1, SNRK, SPEG, SRPK1, SRPK2, SRPK3, STING1, STK10, STK11, STK16, STK17A, STK17B, STK24, STK25, STK26, STK3, STK31, STK32A, STK32B, STK32C, STK33, STK35, STK36, STK38, STK38L, STK39, STK4, STK40
- STKLD1, STRADA, STRADB, SYK, TAF1, TAF1L, TANK, TAOK1, TAOK2, TAOK3, TBCK, TBK1, TESK1, TESK2, TGFBR1, TGFBR2, TLK1, TLK2, TNIK, TNK2, TNNI3K, TOP1, TOPBP1, TP53RK, TRAF3, TRAF6, TRIB1, TRIB2, TRIB3, TRIM23, TRIM27, TRIO, TRPM6, TRPM7, TRRAP, TSSK1B, TSSK2, TSSK3, TSSK4, TSSK6, TTBK1, TTBK2, TTK, TTN, TYROBP, UHMK1, ULK1, ULK2, ULK3, ULK4
- USP20, VRK1, VRK2, VRK3, WEE1, WHR1, WNK1, WNK2, WNK3, WNK4, ZBP1